Kinetic measurements of one enzymatic reaction
Homo sapiens: carbonyl reductase (NADPH) (EC 1.1.1.184), CBR3 (O75828), CBR1 (P16152). Source: Human Carbonyl Reductase Catalyzes Reduction of 4-Oxonon-2-enal (PMID 15476404).
  - forward direction; recombinant; pH 7.4, 37 °C; concentration(NADPH) 0.0005 M, kcat/Km(Glutathione-4-oxonon-2-enal) 436.7 M^-1 s^-1, kcat 0.1427 ± 0.0144 s^-1, Km(Glutathione-4-oxonon-2-enal) 0.000329 ± 7.75e-05 M, Vmax 3.567e-06 ± 3.6e-07 mol s^-1 g^-1, concentration(Glutathione-4-oxonon-2-enal) 7.6e-05 to 0.00076 M

Reaction: H+ + NADPH + Glutathione-4-oxonon-2-enal <-> NADP+ + Glutathione-4-hydroxynon-2-enal (SABIO-RK)